Cyclic-Phosphate-Terminated-RNAs (cpd26766) in ModelSEED biochemistry

formula C5H6O9P2R2, charge -2; SMILES *OP(=O)([O-])OC[C@H]1O[C@@H](*)[C@@H]2OP(=O)([O-])O[C@@H]21

Synonyms: 2',3'-cyclic-phosphate-terminated RNA; an [RNA]-3'-ribonucleoside-2',3'-cyclophosphate

MetaCyc Cyclic-Phosphate-Terminated-RNAs

Formed in:
- ATP + 3-Prime-Phosphate-Terminated-RNAs <=> PPi + AMP + Cyclic-Phosphate-Terminated-RNAs (rxn20789, EC 6.5.1.4)
- RNA-with-3-prime-pp-5-prime-G-cap <=> H+ + GMP + Cyclic-Phosphate-Terminated-RNAs (rxn43788)
- RNA-Holder <=> 5Prime-OH-Terminated-RNAs + Cyclic-Phosphate-Terminated-RNAs (rxn46624, EC 3.1.27.2)
- GTP + 3-Prime-Phosphate-Terminated-RNAs <=> PPi + GMP + Cyclic-Phosphate-Terminated-RNAs (rxn47140, EC 6.5.1.5)
- RNA-with-3-prime-pp-5-prime-A-cap <=> AMP + 2 H+ + Cyclic-Phosphate-Terminated-RNAs (rxn47789)
Consumed in:
- GTP + 5Prime-OH-Terminated-RNAs + Cyclic-Phosphate-Terminated-RNAs <=> PPi + GMP + Ligated-RNAs (rxn26437)
- H2O + Cyclic-Phosphate-Terminated-RNAs <=> H+ + 3-Prime-Phosphate-Terminated-RNAs (rxn41167)
- H2O + GTP + 5Prime-OH-Terminated-RNAs + Cyclic-Phosphate-Terminated-RNAs <=> PPi + H+ + GMP + RNA-Holder (rxn42616, EC 6.5.1.8)
- H2O + Cyclic-Phosphate-Terminated-RNAs <=> H+ + 2-Prime-Phosphate-Terminated-RNAs (rxn43417, EC 3.1.4.58)